NLRP3: innate immunity interactions
Curated in InnateDB. Organism: Homo sapiens.

- ABCB1 physically associates with NLRP3 gene (physical association). chromatin immunoprecipitation assay, endothelial cell, umbilical vein endothelial cell line, PMID 25202020
- CYP3A4 physically associates with NLRP3 gene (physical association). chromatin immunoprecipitation assay, endothelial cell, umbilical vein endothelial cell line, PMID 25202020
- MAVS physically associates with NLRP3 (physical association). anti tag coimmunoprecipitation, epithelial cell, kidney cell line, PMID 24048902
- NLRC5 physically associates with NLRP3 (physical association). coimmunoprecipitation, monocyte, peripheral blood, PMID 21191067
- NLRP3 and PYCARD physically associate with DHX33 (physical association). anti bait coimmunoprecipitation, monocyte, peripheral blood, PMID 23871209
- NLRP3 physically associates with MAVS (physical association). coimmunoprecipitation, epithelial cell, embryonic kidney cell line, PMID 23582325
- NLRP3 physically associates with MAVS (physical association). coimmunoprecipitation, monocyte, peripheral blood, PMID 23582325
- NLRP3 physically associates with NLRP3 (physical association). coimmunoprecipitation, epithelial cell, embryonic kidney cell line, PMID 23582325
- NR1I2 physically associates with NLRP3 gene (physical association). chromatin immunoprecipitation assay, endothelial cell, umbilical vein endothelial cell line, PMID 25202020
- TXNIP physically associates with NLRP3 (physical association). anti bait coimmunoprecipitation, monocyte, histiocytic lymphoma cell, PMID 24217221